# SRRM4
Organism: Homo sapiens
Identifier: A7MD48
Protein name: Serine/arginine repetitive matrix protein 4

Regulation collected from pathway and interaction resources:
1. Binding partners, no direction known: CLK1 [HINT, HuRI; PMID 34133714]; LUC7L2 [HINT, HuRI; PMID 34133714]; MMTAG2 [HINT, HuRI; PMID 34133714]; SRSF11 [HINT, HuRI; PMID 34133714]; ZRSR2 [HINT, HuRI; PMID 34133714]

Intercellular roles and location: intracellular